Target: TICRR
Organism: Homo sapiens
Identifier: Q7Z2Z1
Protein name: Treslin

Regulation collected from pathway and interaction resources:
1. CDK2 (Cyclin-dependent kinase 2) acts on TICRR [PhosphoSite, REACH, iPTMnet; PMID 21646402, 21700459, 25737283, 25087188]
2. CCNE2+CDK2 complex activates TICRR [SIGNOR; PMID 21646402]
3. CHEK1 (Serine/threonine-protein kinase Chk1) inhibits TICRR [HPRD, PhosphoSite, SIGNOR, iPTMnet; PMID 25557548]
4. MYC (Myc proto-oncogene protein) activates TICRR [SPIKE; PMID 17093053]
5. E2F4 (Transcription factor E2F4) regulates transcription of TICRR [ENCODE-proximal, HTRIdb, PAZAR, ReMap, DoRothEA confidence B; PMID 17531812]
6. FOS (Protein c-Fos) regulates transcription of TICRR [ENCODE-proximal, JASPAR, PAZAR, DoRothEA confidence C; PMID 20139302]
7. Phosphorylation at Ser865 by CHEK1 [PhosphoSite]
8. Phosphorylation at Thr969 by CDK2 [PhosphoSite]
9. Phosphorylation at Ser1001 by CDK2 [PhosphoSite, REACH, SIGNOR; PMID 25087188, 21646402]; CCNE2 [PhosphoSite, REACH, SIGNOR; PMID 25087188, 21646402]
10. Phosphorylation at Ser1045 by CHEK1 [HPRD, PhosphoSite]
11. Phosphorylation at Ser1894 by CHEK1 [PhosphoSite]
12. Phosphorylation at Thr1898 by CHEK1 [PhosphoSite]
13. Binding partners, no direction known: TOPBP1 [HINT, Lit-BM-17; PMID 21700459, 23696651, 30295604]

Intercellular roles and location: intracellular